Pathway figure: Investigation of benzylisoquinoline alkaloid biosynthetic pathway and its transcriptional regulation in lotus
Paper: Investigation of benzylisoquinoline alkaloid biosynthetic pathway and its transcriptional regulation in lotus. Xianbao Deng, et al. Hortic Res. 2018;5:29. PMC5981371, F1

Caption: The dash line indicates unknown reaction. TYDC tyrosine/DOPA decarboxylase, NCS norcoclaurine synthase, 6OMT norcoclaurine 6-O-methyltransferase, CNMT (S)-coclaurine N-methyltransferase, CYP80B, (S)-N-methylcoclaurine 3′-hydroxylase, 4′OMT 3′-hydroxy-N-methylcoclaurine 4′-O-methyltransferase
